Organism: Rhizobiales
Source: RegPrecise 3
Regulator type: Transcription factor
Regulation mode: repressor
Genomes: Mesorhizobium loti MAFF303099 (6 genes); Rhizobium sp. NGR234 (3 genes); Xanthobacter autotrophicus Py2 (3 genes); Agrobacterium tumefaciens str. C58 (Cereon) (3 genes); Rhizobium leguminosarum bv. viciae 3841 (3 genes); Bradyrhizobium japonicum USDA 110 (3 genes); Rhodopseudomonas palustris CGA009 (3 genes); Mesorhizobium sp. BNC1 (3 genes); Sinorhizobium meliloti 1021 (3 genes); Bradyrhizobium sp. BTAi1 (3 genes); Nitrobacter winogradskyi Nb-255 (3 genes); Rhizobium etli CFN 42 (3 genes)
Most common sites: TTATAGTCACAACGATTATAT, TTATAATCAGATGGACTATAA, TTATAGTCACAAAGATTATAA, TTATAATCGTATAGACTATAA, TTATGCTCATATTGAGCATAA, TTATGCTCAGTATAAGCATAT

Regulated gene orthologs, most conserved first:
- nadA (Quinolinate synthetase (EC 4.1.99.-)): 11 of 12 genomes (NGR_c08490, Xaut_1183, Atu4098, pRL110617, bll2542, RPA1055, Meso_2557, SMc02601, BBta_4757, Nwi_2424, RHE_PE00441)
- nadB (L-aspartate oxidase (EC 1.4.3.16)): 11 of 12 genomes (NGR_c08500, Xaut_1182, Atu4097, pRL110616, bll2541, RPA1054, Meso_2556, SMc02599, BBta_4756, Nwi_2425, RHE_PE00440)
- nadC (Quinolinate phosphoribosyltransferase [decarboxylating] (EC 2.4.2.19)): 11 of 12 genomes (NGR_c08510, Xaut_1181, Atu4096, pRL110615, bll2540, RPA1053, Meso_2555, SMc02598, BBta_4755, Nwi_2426, RHE_PE00439)
- nadA1 (Quinolinate synthetase (EC 4.1.99.-)): 1 of 12 genomes (mll5835)
- nadB1 (L-aspartate oxidase (EC 1.4.3.16)): 1 of 12 genomes (mll5834)
- nadC1 (Quinolinate phosphoribosyltransferase [decarboxylating] (EC 2.4.2.19)): 1 of 12 genomes (mll5833)
- nadA2 (Quinolinate synthetase (EC 4.1.99.-)): 1 of 12 genomes (mll9104)
- nadB2 (L-aspartate oxidase (EC 1.4.3.16)): 1 of 12 genomes (mll9103)
- nadC2 (Quinolinate phosphoribosyltransferase [decarboxylating] (EC 2.4.2.19)): 1 of 12 genomes (mll9102)

Regulog: NadQ - Rhizobiales
Biological process: NAD biosynthesis
Regulator family: NadQ
